Organism: Homo sapiens
Source: CORUM
Cell line: HeLa cells
Purification: coimmunoprecipitation
Reference: PMID 17403676

Subunits (3):
- HGS (hepatocyte growth factor-regulated tyrosine kinase substrate): Hepatocyte growth factor-regulated tyrosine kinase substrate
- RIN1 (Ras and Rab interactor 1): Ras and Rab interactor 1
- STAM2 (signal transducing adaptor molecule 2): Signal transducing adapter molecule 2

Complex: RIN1-STAM2-HRS complex
Functions: endosome; protein targeting; intracellular protein transport; protein transport
